phenazine SA, phenazine SB, phenazine SC biosynthetic gene cluster from Streptomyces sp. (MIBiG BGC0002561)

Organism: Streptomyces sp. (NCBI taxon 1931)
Biosynthetic class: other ('Alkaloid')
Locus: MH990330.1, positions 4070-22016
Annotation: completeness unknown, quality questionable.

Compounds
- phenazine SA: SMILES COC1=CC=CC2=NC3=C(OC)C=CC(CC=C(C)C)=C3N=C12; database ids npatlas:NPA027225
- phenazine SB: SMILES COC1=C2N=C3C=CC=C(O)C3=NC2=C(CC=C(C)C)C=C1; database ids npatlas:NPA027226
- phenazine SC: SMILES CC(C)=CCC/C(C)=C/COC1=CC=C(O)C2=NC3=CC=CC=C3N=C12; database ids npatlas:NPA027227, pubchem:146683619

Genes, in cluster order
- QDJ94207.1 (159 aa, + strand): SpzB. predicted role: biosynthetic; domains phzB
- QDJ94208.1 (423 aa, + strand): SpzC
- QDJ94209.1 (226 aa, + strand): SpzD. predicted role: biosynthetic, additional
- QDJ94210.1 (641 aa, + strand): SpzE. predicted role: biosynthetic, additional
- QDJ94211.1 (389 aa, + strand): SpzF. predicted role: biosynthetic, additional; domains thio_amide
- QDJ94212.1 (214 aa, + strand): SpzG
- QDJ94213.1 (540 aa, + strand): SpzQ1. predicted role: biosynthetic, additional; domains Pyr_redox_2
- QDJ94214.1 (127 aa, + strand): SpzQ2
- QDJ94215.1 (400 aa, + strand): SpzS. predicted role: other
- QDJ94216.1 (329 aa, + strand): SpzP
- QDJ94217.1 (342 aa, + strand): SpzH
- QDJ94218.1 (337 aa, + strand): SpzI
- QDJ94219.1 (390 aa, + strand): SpzJ
- QDJ94220.1 (363 aa, + strand): SpzK
- QDJ94221.1 (352 aa, + strand): SpzL
- QDJ94222.1 (411 aa, + strand): SpzM. predicted role: biosynthetic; domains Chal_sti_synt_N

References: PMID 31262460